Organism: Homo sapiens

## Subunits
Transcription factor PU.1 (SPI1, UniProt P17947). Binds to the PU-box, a purine-rich DNA sequence (5'-GAGGAA-3') that can act as a lymphoid-specific enhancer. This protein is a transcriptional activator that may be specifically involved in the differentiation or activation of macrophages or B-cells. Also binds RNA and may modulate pre-mRNA splicing (By similarity).
TATA-box-binding protein (TBP, UniProt P20226). General transcription factor that functions at the core of the DNA-binding multiprotein factor TFIID. Binding of TFIID to the TATA box is the initial transcriptional step of the pre-initiation complex (PIC), playing a role in the activation of eukaryotic genes transcribed by RNA polymerase II. Component of the transcription factor SL1/TIF-IB complex, which is involved in the assembly of the PIC (preinitiation complex) during RNA polymerase I-dependent transcription. The rate of PIC formation probably is primarily dependent on the rate of association of SL1 with the rDNA promoter. SL1 is involved in stabilization of nucleolar transcription factor 1/UBTF on rDNA.

Enzyme or complex: PU.1-TBP complex